PDE1 (SGD:S000003217)
GO-CAM causal activity model. Organism: Saccharomyces cerevisiae S288C.

Annotated activities:
- PDE1 has 3',5'-cyclic-AMP phosphodiesterase activity [mutant phenotype: PMID 2824992]
- PDE1 has zinc ion binding [automatically integrated combinatorial: PMID 30358795]
Other statements:
- PDE1 has no recorded location [no data found: GO_REF:0000015]